Yttrium Y 90 clivatuzumab tetraxetan (USAN)
KEGG drug D09700

[Properties]
- Formula: C6496H9952N1716O2014S44. (C16H23N4O7Y)n
- Type: Antibody-drug conjugate

[Efficacy]
- Antineoplastic

[Targets]
- MUC1 (CD227)

[Classification]
- Target-based classification of drugs > Cell surface molecules and ligands > Other cell surface molecules > CD molecules > MUC1 (CD227)

[Comment]
- Treatment of pancreatic cancer

[Cross-references]
- CAS: 943976-23-6
- PubChem: 124490440
